type I inositol polyphosphate 5-phosphatase IP5P1/2
KEGG ortholog K24221
Symbol: IP5P1_2
EC: 3.1.3.56

Reactions catalysed
- D-myo-Inositol 1,4,5-trisphosphate + H2O <=> 1D-myo-Inositol 1,4-bisphosphate + Orthophosphate (R03394)
- 1D-myo-Inositol 1,3,4,5-tetrakisphosphate + H2O <=> 1D-myo-Inositol 1,3,4-trisphosphate + Orthophosphate (R03430)

Pathways
- Inositol phosphate metabolism (map00562)
- Metabolic pathways (map01100)

Functional classification
- Enzymes > 3. Hydrolases > 3.1  Acting on ester bonds > 3.1.3  Phosphoric-monoester hydrolases > 3.1.3.56  inositol-polyphosphate 5-phosphatase

Genes in model organisms
- Arabidopsis thaliana (thale cress): IP5PI, IP5PII
- Oryza sativa japonica (Japanese rice): 112936034

Cross-references
- GO: 0004445

References
- Sanchez JP and Chua NH. Arabidopsis PLC1 is required for secondary responses to abscisic acid signals. Plant Cell 13:1143-54 (2001) doi:10.1105/tpc.13.5.1143
